Data on one enzyme class from the literature (BRENDA)
Reaction: 12alpha-hydroxy-3-oxochol-4-en-24-oyl-CoA + NAD+ = 12alpha-hydroxy-3-oxochol-4,6-dien-24-oyl-CoA + NADH + H+

Natural substrates and products:
- 12alpha-hydroxy-3-oxochol-4-en-24-oyl-CoA + NAD+ -> 12alpha-hydroxy-3-oxochol-4,6-dien-24-oyl-CoA + NADH + H+; [Clostridium] scindens, [Clostridium] scindens ATCC 35704 [Harris 2018]
- 12alpha-hydroxy-3-oxochol-4-en-24-oyl-CoA + NAD+ -> 12alpha-hydroxy-3-oxochol-4,6-dien-24-oyl-CoA + NADH + H+ (the enzyme participates in the bile acid 7alpha-dehydroxylation pathway. It catalyses two subsequent reductions of the double bonds within the bile acid A/B rings, following 7alpha-dehydration); [Clostridium] scindens, [Clostridium] scindens ATCC 35704 [Harris 2018]
- 12alpha-hydroxy-3-oxocholan-24-oyl-CoA + NAD+ -> 12alpha-hydroxy-3-oxochol-4-en-24-oyl-CoA + NADH + H+; [Clostridium] scindens, [Clostridium] scindens ATCC 35704 [Harris 2018]
- 12alpha-hydroxy-3-oxocholan-24-oyl-CoA + NAD+ -> 12alpha-hydroxy-3-oxochol-4-en-24-oyl-CoA + NADH + H+ (the enzyme participates in the bile acid 7alpha-dehydroxylation pathway. It catalyses two subsequent reductions of the double bonds within the bile acid A/B rings, following 7alpha-dehydration); [Clostridium] scindens, [Clostridium] scindens ATCC 35704 [Harris 2018]
- 3-oxochol-4-en-24-oyl-CoA + NAD+ -> 3-oxochol-4,6-dien-24-oyl-CoA + NADH + H+; [Clostridium] scindens, [Clostridium] scindens ATCC 35704 [Harris 2018]
- 3-oxochol-4-en-24-oyl-CoA + NAD+ -> 3-oxochol-4,6-dien-24-oyl-CoA + NADH + H+ (the enzyme participates in the bile acid 7alpha-dehydroxylation pathway. It catalyses two subsequent reductions of the double bonds within the bile acid A/B rings, following 7alpha-dehydration); [Clostridium] scindens [Harris 2018]
- 3-oxocholan-24-oyl-CoA + NAD+ -> 3-oxochol-4-en-24-oyl-CoA + NADH + H+; [Clostridium] scindens [Harris 2018]
- 3-oxocholan-24-oyl-CoA + NAD+ -> 3-oxochol-4-en-24-oyl-CoA + NADH + H+ (the enzyme participates in the bile acid 7alpha-dehydroxylation pathway. It catalyses two subsequent reductions of the double bonds within the bile acid A/B rings, following 7alpha-dehydration); [Clostridium] scindens [Harris 2018]

Cofactors:
- FAD; [Clostridium] scindens [Harris 2018]
- flavin (flavoenzyme); [Clostridium] scindens [Harris 2018]

Function:
- metabolism (the enzyme participates in the bile acid 7alpha-dehydroxylation pathway. It catalyses two subsequent reductions of the double bonds within the bile acid A/B rings, following 7alpha-dehydration); [Clostridium] scindens [Harris 2018]
- physiological function (enzyme participates in the bile acid 7alpha-dehydroxylation pathway, catalyzing two subsequent reductions of the double bonds within the bile acid A/B rings, following 7alpha-dehydration); [Clostridium] scindens [Harris 2018]

Subunits:
- x * 44500, calculated from sequence, x * 46500, SDS-PAGE, recombinant protein with streptavidin-tag; [Clostridium] scindens [Harris 2018]

pH optimum:
- 7 (assay at); [Clostridium] scindens [Harris 2018]

Temperature optimum:
- 37 °C (assay at); [Clostridium] scindens [Harris 2018]

Stability:
- purified protein is stable only for less than 12 h, then precipitates; [Clostridium] scindens [Harris 2018]

Storage:
- -20°C, 50% glycerol does not improve stability; [Clostridium] scindens [Harris 2018]

Cloning:
- expressionj in Escherichia coli; [Clostridium] scindens [Harris 2018]
- overexpression in Escherichia coli; [Clostridium] scindens [Harris 2018]

Enzyme: EC 1.3.1.114: 3-dehydro-bile acid DELTA4,6-reductase.
Class: Oxidoreductases > Acting on the CH-CH group of donors > With NAD+ or NADP+ as acceptor
Synonyms: BaiN, CLOSCI_00523
MetaCyc pathways: bile acid 7alpha-dehydroxylation; bile acid 7beta-dehydroxylation
Protein:
- baiN (B0NAQ4); [Clostridium] scindens, [Clostridium] scindens ATCC 35704 [Harris 2018]
Names used:
- BaiN; [Clostridium] scindens [Harris 2018]
- CLOSCI_00523; [Clostridium] scindens [Harris 2018]

References:
[Harris 2018] Harris, S.; Devendran, S.; Alves, J.; Mythen, S.; Hylemon, P.; Ridlon, J. Identification of a gene encoding a flavoprotein involved in bile acid metabolism by the human gut bacterium Clostridium scindens ATCC 35704 (2018), Biochim. Biophys. Acta, 1863, 276-283 .